A KEGG ortholog group

Functional classification:
- KEGG Orthology (KO) > Brite Hierarchies > Protein families: genetic information processing > Transcription factors
- Transcription factors > Prokaryotic type > Helix-turn-helix > IclR family

This ortholog is IclR family transcriptional regulator, pca regulon regulatory protein.
KEGG ortholog K02624
Symbol: pcaR

Genes in model organisms:
- Pseudomonas aeruginosa PAO1: pcaR

Cross-references:
- COG: COG1414
